Insulin signaling network
A Single Mechanism Can Explain Network-wide Insulin Resistance in Adipocytes from Obese Patients with Type 2 Diabetes . Elin Nyman, et al. J Biol Chem. 2014 Nov 28;289(48):33215-33230. PMC4246081, FIGURE 1

The insulin signaling network. Examined phosphorylation sites in signaling intermediaries are indicated (-P). mTORC2, mammalian target of rapamycin in complex with rictor and Elk1 (ETS domain-containing protein). The green arrow indicates positive feedback signal. Red arrows indicate functional effects of insulin-resistant insulin signaling in T2D. The gray area indicates the focus of this investigation, with dashed gray arrows indicating outstanding questions answered herein: whether the MAPK pathway is controlled via IRS1, another adapter protein or both (1); whether ERK1/2 signaling cross-talks with the other branches of the insulin signaling network (2); and to what extent ERK1/2 signaling is affected in T2D and whether the same mechanisms are involved as in the rest of the signaling network (3).

Candidate Homo sapiens genes, from OCR of the figure and alias matching: RPTOR, MAP2K1, SLC2A4, MAP2K2, MTOR, ELK1, MAPK3, MAPK1, TYR, MAPKAP1, IRS1, MLST8, TYRP1, RPS6KB1, RICTOR, AKT1
